NDUFB9 (Homo sapiens): relations recorded in Comparative Toxicogenomics Database
This database curates links between chemicals and genes. Its gene-to-gene pairs are inferred by rule, often only because both genes are linked to the same chemical, so the cited papers may not show a direct effect.

NDUFB9 has its expression controlled by INS [PMID 28628672].
NDUFB9 has its state changed by AQP7 [PMID 11972053, 32406909]; AQP9 [PMID 11972053, 19341753, 32406909]; AS3MT [PMID 28537708, 32406909]; CTSL [PMID 23968587, 32406909]; GSTO1 [PMID 16930657, 32406909]; PNP [PMID 12928150, 19248796, 32406909]; SLCO1B1 [PMID 16479312, 32406909].
NDUFB9 is affected by 3-isobutyl-1-methyl-7H-xanthine [PMID 28628672]; 4,4'-sulfonyldiphenol [PMID 28628672]; 5-fluorouracil [PMID 34151400]; CD437 [PMID 12958071]; CGP 52608 [PMID 28238834]; Delta(9)-tetrahydrocannabinol [PMID 32272438]; FR900359 [PMID 37730182]; all-trans-retinoic acid [PMID 33167477]; aristolochic acid A [PMID 33212167]; arsenite(3-) [PMID 32406909]; atrazine [PMID 22378314, 27114639]; bisphenol A [PMID 37567409]; deoxynivalenol [PMID 33890134]; dexamethasone [PMID 28628672]; doxorubicin [PMID 29803840]; indometacin [PMID 28628672]; ivermectin [PMID 32959892]; lipopolysaccharide [PMID 31059760]; paracetamol [PMID 25704631, 31059760]; perfluorooctanoic acid [PMID 26879310]; poly(amido amine) [PMID 19643170]; thapsigargin [PMID 22378314]; valproic acid [PMID 23179753, 25979313].
NDUFB9 is in a complex with G3BP1; RORA.